Reactive stroma component COL6A1 is upregulated in castration-resistant prostate cancer and promotes tumor growth
Reactive stroma component COL6A1 is upregulated in castration-resistant prostate cancer and promotes tumor growth. Yi-Ping Zhu, et al. Oncotarget. 2015 Jun 10;6(16):14488-14496. PMC4546481, F4

A, Green arrows indicate blockaded pathways. The JAK2-STATs pathway was blockaded and may be responsible for decreased downstream gene expression, inhibiting cell proliferation. B, Microarray results of shRNA-COL6A1 PC-3 cells (left) were validation by western blots, compared to shRNA-mock PC-3 cells (right).

Text mining of the figure suggests these Homo sapiens genes: COL6A1, JAK2, STAT1
